Organism: Escherichia coli K-12

Reactions catalysed:
Fumaric acid + Water => L-Malic acid

Subunits:
Fumarate hydratase class I, aerobic (fumA, UniProt P0AC33), 2 copies, EC 4.2.1.2; 5.3.2.2. Involved in lyase activity. It functions as an aerobic enzyme in the citric acid cycle. It accounts for about 80% of the fumarase activity when the bacteria grows aerobically.
Fumarate hydratase class I, anaerobic (fumB, UniProt P14407), 2 copies, EC 4.2.1.2; 4.2.1.81. Involved in lyase activity. It functions in the generation of fumarate for use as an anaerobic electron acceptor.
Fumarate hydratase class II (fumC, UniProt P05042), 4 copies, EC 4.2.1.2. Involved in fumarate hydratase activity. (S)-malate = fumarate + H(2)O.

Enzyme or complex: fumarase hydratase